Organism: Marinomonas sp. (strain MWYL1)

Sub-pathway: (S)-dihydroorotate from bicarbonate
Step 2 of 3: Aspartate carbamoyltransferase catalytic subunit, gene pyrB (Mmwyl1_0542), UniProt A6VSP9, EC 2.1.3.2
  carbamoyl phosphate + L-aspartate = N-carbamoyl-L-aspartate + phosphate + H(+) [RHEA:20013]
  Evidence for the pathway: by sequence model
Step 3 of 3: Dihydroorotase, gene pyrC (Mmwyl1_2376), UniProt A6VXW9, EC 3.5.2.3
  (S)-dihydroorotate + H2O = N-carbamoyl-L-aspartate + H(+) [RHEA:24296]
  Cofactors: Zn(2+)
  Function: Catalyzes the reversible cyclization of carbamoyl aspartate to dihydroorotate.
  Evidence for the pathway: by sequence model

Sub-pathway: orotate from (S)-dihydroorotate (quinone route)
Step 1 of 1: Dihydroorotate dehydrogenase (quinone), gene pyrD (Mmwyl1_1738), UniProt A6VW35, EC 1.3.5.2
  (S)-dihydroorotate + a quinone = orotate + a quinol [RHEA:30187]
  Cofactors: FMN
  Location: Cell membrane; Peripheral membrane protein
  Function: Catalyzes the conversion of dihydroorotate to orotate with quinone as electron acceptor.
  Evidence for the pathway: by sequence model

Sub-pathway: UMP from orotate
Step 1 of 2: Orotate phosphoribosyltransferase, gene pyrE (Mmwyl1_0619), UniProt A6VSX4, EC 2.4.2.10
  orotidine 5'-phosphate + diphosphate = orotate + 5-phospho-alpha-D-ribose 1-diphosphate [RHEA:10380]
  Cofactors: Mg(2+)
  Evidence for the pathway: by sequence model
Step 2 of 2: Orotidine 5'-phosphate decarboxylase, gene pyrF (Mmwyl1_3220), UniProt A6W097, EC 4.1.1.23
  orotidine 5'-phosphate + H(+) = UMP + CO2 [RHEA:11596]
  Evidence for the pathway: by sequence model

Pathway: UMP biosynthesis via de novo pathway (pyrimidine metabolism) in Marinomonas sp. (strain MWYL1).
